A biosynthetic gene cluster
Organism: Micromonospora rosaria (NCBI taxon 47874)
Biosynthetic class: PKS, Type II aromatic
Locus: KT726162.1, positions 3057-37159
Annotation: completeness unknown, quality questionable.

Genes, in cluster order
ALJ99849.1 (488 aa, - strand): FlsO2. predicted role: biosynthetic, additional
ALJ99850.1 (497 aa, - strand): FlsO3. predicted role: biosynthetic, additional
ALJ99851.1 (316 aa, - strand): FlsD. predicted role: biosynthetic, additional; domain order Polyketide_cyc2 - Polyketide_cyc2
ALJ99852.1 (260 aa, - strand): FlsE. predicted role: biosynthetic, additional; domain order PKS_KR
ALJ99853.1 (91 aa, - strand): FlsC. predicted role: biosynthetic, additional; domain order PP-binding
ALJ99854.1 (412 aa, - strand): FlsB. predicted role: biosynthetic; domain order PKS_KS(Iterative-KS)
ALJ99855.1 (422 aa, - strand): FlsA. predicted role: biosynthetic; domain order PKS_KS(Iterative-KS)
ALJ99856.1 (109 aa, - strand): FlsI. predicted role: biosynthetic, additional
ALJ99857.1 (208 aa, - strand): FlsR1. predicted role: regulatory
ALJ99858.1 (133 aa, + strand): FlsL
ALJ99859.1 (497 aa, + strand): FlsO1. predicted role: biosynthetic, additional
ALJ99860.1 (237 aa, + strand): FlsG
ALJ99861.1 (183 aa, + strand): FlsK
ALJ99862.1 (367 aa, + strand): FlsU1
ALJ99863.1 (256 aa, - strand): FlsQ1. predicted role: other
ALJ99864.1 (496 aa, - strand): FlsO4. predicted role: biosynthetic, additional
ALJ99865.1 (410 aa, - strand): FlsP. predicted role: other
ALJ99866.1 (335 aa, - strand): FlsM. predicted role: biosynthetic, additional
ALJ99867.1 (259 aa, + strand): FlsH. predicted role: biosynthetic, additional; domains PF00561, Abhydrolase_6
ALJ99868.1 (251 aa, - strand): FlsQ2. predicted role: biosynthetic, additional; domain order PKS_KR
ALJ99869.1 (496 aa, - strand): FlsO5. predicted role: biosynthetic, additional
ALJ99870.1 (341 aa, - strand): FlsR2
ALJ99871.1 (403 aa, + strand): FlsN1
ALJ99872.1 (273 aa, + strand): FlsN2. predicted role: biosynthetic, additional
ALJ99873.1 (133 aa, - strand): FlsT
ALJ99874.1 (424 aa, - strand): FlsS. predicted role: biosynthetic, additional
ALJ99875.1 (459 aa, + strand): FlsN3. predicted role: biosynthetic, additional
ALJ99876.1 (507 aa, + strand): FlsN4
ALJ99877.1 (128 aa, + strand): FlsV
ALJ99878.1 (622 aa, + strand): FlsU2
ALJ99879.1 (229 aa, - strand): FlsR3. predicted role: regulatory

References: PMID 26465097, doi:10.1021/acs.orglett.5b02683

This cluster makes fluostatin L, fluostatin D, difluostatin A, fluostatin C and 5 more (MIBiG BGC0001904).

Compounds
fluostatin L: C25H24O7; class Cyclic polyketide, Polycyclic polyketide; SMILES CCC(C)CCC(=O)O[C@H]1[C@H]2[C@](O2)(C(=O)C3=CC(=C4C5=C(C=CC=C5O)C(=O)C4=C13)O)C; structure evidence: NMR [doi:10.1021/acs.orglett.5b02683]; Mass spectrometry [doi:10.1021/acs.orglett.5b02683]; database ids npatlas:NPA016757
fluostatin D: class Cyclic polyketide, Polycyclic polyketide; SMILES CC(C)C(=O)O[C@H]1[C@H]2[C@](O2)(C(=O)C3=CC(=C4C5=C(C=CC=C5O)C(=O)C4=C13)O)C; structure evidence: NMR [doi:10.1021/acs.orglett.5b02683]; Mass spectrometry [doi:10.1021/acs.orglett.5b02683]; database ids npatlas:NPA015522
difluostatin A: class Cyclic polyketide, Polycyclic polyketide; SMILES CC1=CC(=C2C(=C1)C(=C(C3=C2C(=O)C4=C3C(=CC=C4)O)O)[C@H]5[C@H]6[C@](O6)(C(=O)C7=CC(=C8C9=C(C=CC=C9O)C(=O)C8=C57)O)C)O; structure evidence: NMR [doi:10.1021/acs.orglett.5b02683]; database ids npatlas:NPA013198
fluostatin C: class Cyclic polyketide, Polycyclic polyketide; SMILES C[C@@]12[C@@H](O1)[C@@H](C3=C4C(=C(C=C3C2=O)O)C5=C(C4=O)C=CC=C5O)O; structure evidence: NMR [doi:10.1021/acs.orglett.5b02683]; Mass spectrometry [doi:10.1021/acs.orglett.5b02683]; database ids npatlas:NPA010700
fluostatin F: class Cyclic polyketide, Polycyclic polyketide; SMILES C[C@]12[C@H](O1)[C@H](C3=C4C(=C(C=C3C2=O)O)C5=C(C4=O)C=CC=C5O)OC; structure evidence: NMR [doi:10.1021/acs.orglett.5b02683]; Mass spectrometry [doi:10.1021/acs.orglett.5b02683]; database ids npatlas:NPA005841
fluostatin G/H: class Cyclic polyketide, Polycyclic polyketide; SMILES CCCC(C)C(=O)O[C@@H]1[C@@H]2[C@@](O2)(C(=O)C3=CC(=C4C5=C(C=CC=C5O)C(=O)C4=C13)O)C; structure evidence: NMR [doi:10.1021/acs.orglett.5b02683]; Mass spectrometry [doi:10.1021/acs.orglett.5b02683]; database ids npatlas:NPA020332
fluostatin J: class Cyclic polyketide, Polycyclic polyketide; SMILES CCC(C)C(=O)O[C@H]1[C@H]2[C@](O2)(C(=O)C3=CC(=C4C5=C(C=CC=C5O)C(=O)C4=C13)O)C; structure evidence: NMR [doi:10.1021/acs.orglett.5b02683]; Mass spectrometry [doi:10.1021/acs.orglett.5b02683]; database ids npatlas:NPA007171
fluostatin K: class Cyclic polyketide, Polycyclic polyketide; SMILES C[C@@]1(C=CC2=C3C(=C(C=C2C1=O)O)C4=C(C3=O)C=CC=C4O)O; structure evidence: NMR [doi:10.1021/acs.orglett.5b02683]; Mass spectrometry [doi:10.1021/acs.orglett.5b02683]; database ids npatlas:NPA007725
rabelomycin: class Cyclic polyketide, Polycyclic polyketide; SMILES C[C@@]1(CC2=CC(=C3C(=C2C(=O)C1)C(=O)C4=C(C3=O)C(=CC=C4)O)O)O; structure evidence: NMR [doi:10.1021/acs.orglett.5b02683]; Mass spectrometry [doi:10.1021/acs.orglett.5b02683]; database ids npatlas:NPA019619